Ortholog: transmembrane protein 270
KEGG ortholog K28281
Symbol: TMEM270, WBSCR28

Diseases:
* Williams-Beuren syndrome (H01439)

Functional classification:
* KEGG Orthology (KO) > Not Included in Pathway or Brite > Unclassified: signaling and cellular processes > Others

Genes in model organisms:
* Homo sapiens (human): TMEM270
* Mus musculus (house mouse): Tmem270
* Rattus norvegicus (rat): Tmem270

References:
* Micale L et al. Williams-Beuren syndrome TRIM50 encodes an E3 ubiquitin ligase. Eur J Hum Genet 16:1038-49 (2008) PMID:18398435
